Pathway: D-glycero-D-manno-heptose 7-phosphate biosynthesis
Organism: Desulfovibrio desulfuricans (strain ATCC 27774 / DSM 6949 / MB)

Class: Carbohydrate biosynthesis

Sub-pathway: D-glycero-alpha-D-manno-heptose 7-phosphate and D-glycero-beta-D-manno-heptose 7-phosphate from sedoheptulose 7-phosphate
Step 1 of 1: Phosphoheptose isomerase, gene gmhA (Ddes_1285), UniProt B8J0B1, EC 5.3.1.28
  2 D-sedoheptulose 7-phosphate = D-glycero-alpha-D-manno-heptose 7-phosphate + D-glycero-beta-D-manno-heptose 7-phosphate [RHEA:27489]
  Cofactors: Zn(2+)
  Location: Cytoplasm
  Function: Catalyzes the isomerization of sedoheptulose 7-phosphate in D-glycero-D-manno-heptose 7-phosphate.
  Evidence for the pathway: by sequence model
